Automatic matches of the figure's words to Homo sapiens gene names (unchecked): ACLY, COA1, HMGCR, DHCR7, ACAT1, DHCR24, HMGCS1, EBP, LSS, MVK, SQLE, LIPA, SOAT2
Automatic matches of the figure's words to Mus musculus gene names (unchecked): Acly, Hmgcr, nd, Dhcr7, Acat1, Dhcr24, Hmgcs1, Ebp, Lss, Mvk, Sqle, Lipa, Soat2

Caption: (A) Relative quantities of metabolites in Huh7.5 (left column) cells and HPI cells (right column) are superimposed on a metabolic map of the cholesterol biosynthesis pathway according to the data (, ). The metabolic map is depicted based on KEGG pathways (http://www.genome.jp/keg/). The NADPH/NADP+ reaction, if associated, was added to the main reaction. Height of column with larger quantity is set to 100%, and that of smaller quantity are shown proportionally. Numbers on the right columns indicate the fold-change of HPI compared to Huh7.5, and the color of the column represents: yellow (> = 1.4-fold), blue ( = <0.7-fold), or gray (0.7∼1.4-fold). ¶: A metabolite appearing on other figure. Genes (italicized) located between metabolites encode enzyme(s) for a corresponding reaction with fold-expressions of HPI to Huh7.5 according to the data (). A gene encoding a rate-limiting enzyme is surrounded by a square. *: Immunoblot analysis was also done for confirmation in (B). N.D.: Not detected. n.a.: Not assessed because of low expression. (B) Immunoblot analysis of the selected enzymes. Beta-actin was used as a control.
Paper: Prominent Steatosis with Hypermetabolism of the Cell Line Permissive for Years of Infection with Hepatitis C Virus. Kazuo Sugiyama, et al. PLoS One. 2014;9(4):e94460. PMC3981821, F4
Pathway figure: Prominent Steatosis with Hypermetabolism of the Cell Line Permissive for Years of Infection with Hepatitis C Virus
